Organism: Mus musculus
Source: miRTarBase
Content: experimentally tested microRNA to target interactions; genes are those of the organism named

Weak evidence from HITS-CLIP聽, PMID 24038734 (1):
Mcm8

microRNA: hsa-miR-6888-3p
